Reaction: O-(15-carboxypentadecanoyl)carnitine (MNXM738244) [side 1] = O-(15-carboxypentadecanoyl)carnitine (MNXM738244) [side 2]
Mass and charge balanced. Transport between compartments.
Compounds:
- O-(15-carboxypentadecanoyl)carnitine (MNXM738244; chebi:73081), C23H43NO6, charge 0, SMILES C[N+](C)(C)CC(CC(=O)[O-])OC(=O)CCCCCCCCCCCCCCC(=O)O

The same reaction in each source database:
- BiGG: Hexadecanedioic Acid Mono-L-Carnitine Ester [extracellular] = Hexadecanedioic Acid Mono-L-Carnitine Ester [cytosol]
- BiGG: Hexadecanedioic Acid Mono-L-Carnitine Ester [model boundary] = Hexadecanedioic Acid Mono-L-Carnitine Ester [extracellular]
- VMH: Hexadecanedioic acid mono-L-carnitine ester [cytosol] => Hexadecanedioic acid mono-L-carnitine ester [extracellular]
- VMH: Hexadecanedioic acid mono-L-carnitine ester [extracellular] => Hexadecanedioic acid mono-L-carnitine ester [cytosol]

Names: Transport of Hexadecanedioic Acid Mono-L-Carnitine Ester into Extra Cellular Space; Exchange of Hexadecanedioic Acid Mono-L-Carnitine Ester

Source identifiers: BiGG C16DCe, BiGG EX_c16dc_e, VMH C16DCe, VMH C16DCtr
MetaNetX MNXR155004
